D-Glucosyllipopolysaccharide
KEGG compound C03859

[Reactions]
- UDP-glucose + Lipopolysaccharide <=> UDP + D-Glucosyllipopolysaccharide (R01994, EC 2.4.1.58, 2.4.1.-)

[Cross-references]
- PubChem: 6595
